Kinetic measurements of one enzymatic reaction
Escherichia coli: phosphoenolpyruvate---protein phosphotransferase (EC 2.7.3.9), ptsI (P08839). Source: Enzyme I of the phosphotransferase system: induced-fit protonation of the reaction transition state by Cys-502 (PMID 12705838).
  - forward direction; rate law Michaelis-Menten; recombinant; pH 7.5, 30 °C; kcat 0.2133 ± 0.006667 s^-1, concentration(unknown compound) 3e-06 M, kcat/Km((Z)-3-Chloro-phosphoenolpyruvate) 5833 ± 1000 M^-1 s^-1, Km((Z)-3-Chloro-phosphoenolpyruvate) 3.6e-05 ± 5e-06 M, concentration((Z)-3-Chloro-phosphoenolpyruvate) 0 to 0.001 M, concentration(Protein histidine) 7e-07 M
  - forward direction; concentration(Protein histidine) 7e-07 M, kcat 0.18 ± 0.005 s^-1, concentration((Z)-3-Chloro-phosphoenolpyruvate) 0 to 0.001 M, Km((Z)-3-Chloro-phosphoenolpyruvate) 5.4e-05 ± 5e-06 M, concentration(Enzyme) 8e-07 M, kcat/Km((Z)-3-Chloro-phosphoenolpyruvate) 3333 ± 333.3 M^-1 s^-1
  - forward direction; inhibited by Oxalate; rate law Mixed inhibition; recombinant; pH 7.5, 30 °C; concentration(Oxalate) 0 to 0.0005 M, kcat 0.1333 s^-1, concentration(unknown compound) 1.3e-06 M, concentration(Protein histidine) 7e-07 M, concentration((Z)-3-Chloro-phosphoenolpyruvate) 0 to 0.001 M, Km((Z)-3-Chloro-phosphoenolpyruvate) 2.4e-05 M
  - forward direction; inhibited by Oxalate; concentration(Enzyme) 1.5e-06 M, Km((Z)-3-Chloro-phosphoenolpyruvate) 4e-05 M, concentration(Protein histidine) 7e-07 M, concentration(Oxalate) 0 to 0.0005 M, Ki(Oxalate) 0.0012 M, concentration((Z)-3-Chloro-phosphoenolpyruvate) 0 to 0.001 M, kcat 0.1167 s^-1
  - forward direction; inhibited by Phosphoenolpyruvate; concentration(Protein histidine) 7e-07 M, concentration((Z)-3-Chloro-phosphoenolpyruvate) 0 to 0.001 M, kcat 0.18 ± 0.005 s^-1, Km((Z)-3-Chloro-phosphoenolpyruvate) 5.4e-05 ± 5e-06 M, concentration(Enzyme) 7.7e-07 M, kcat/Km((Z)-3-Chloro-phosphoenolpyruvate) 3333 ± 333.3 M^-1 s^-1, Ki(Phosphoenolpyruvate) 7e-05 ± 4e-05 M, concentration(Phosphoenolpyruvate) 0 to 0.00055 M
  - forward direction; inhibited by (Z)-3-Fluoro-phosphoenolpyruvate; kcat/Km((Z)-3-Chloro-phosphoenolpyruvate) 3333 ± 333.3 M^-1 s^-1, concentration(Protein histidine) 7e-07 M, concentration((Z)-3-Chloro-phosphoenolpyruvate) 0 to 0.001 M, Ki((Z)-3-Fluoro-phosphoenolpyruvate) 3e-05 ± 4e-06 M, kcat 0.18 ± 0.005 s^-1, concentration(Enzyme) 7.7e-07 M, concentration((Z)-3-Fluoro-phosphoenolpyruvate) 0 to 0.00055 M, Km((Z)-3-Chloro-phosphoenolpyruvate) 5.4e-05 ± 5e-06 M
  - forward direction; inhibited by (Z)-3-Methyl-phosphoenolpyruvate; concentration(Enzyme) 7.7e-07 M, Ki((Z)-3-Methyl-phosphoenolpyruvate) 0.0002 ± 3e-05 M, concentration(Protein histidine) 7e-07 M, kcat 0.18 ± 0.005 s^-1, Km((Z)-3-Chloro-phosphoenolpyruvate) 5.4e-05 ± 5e-06 M, concentration((Z)-3-Chloro-phosphoenolpyruvate) 0 to 0.001 M, kcat/Km((Z)-3-Chloro-phosphoenolpyruvate) 3333 ± 333.3 M^-1 s^-1, concentration((Z)-3-Methyl-phosphoenolpyruvate) 0 to 0.00055 M
  - forward direction; inhibited by (E)-3-Chloro-phosphoenolpyruvate; concentration(Enzyme) 7.7e-07 M, concentration((E)-3-Chloro-phosphoenolpyruvate) 0 to 0.00055 M, Km((Z)-3-Chloro-phosphoenolpyruvate) 5.4e-05 ± 5e-06 M, concentration(Protein histidine) 7e-07 M, kcat 0.18 ± 0.005 s^-1, Ki((E)-3-Chloro-phosphoenolpyruvate) 0.00017 ± 3e-05 M, concentration((Z)-3-Chloro-phosphoenolpyruvate) 0 to 0.001 M, kcat/Km((Z)-3-Chloro-phosphoenolpyruvate) 3333 ± 333.3 M^-1 s^-1
  - forward direction; rate law Michaelis-Menten with irreversible substrate inhibition; recombinant; pH 7.5, 30 °C; concentration(Protein histidine) 7e-07 M, concentration((Z)-3-Chloro-phosphoenolpyruvate) 0 to 0.001 M, concentration(unknown compound) 3e-06 M, kcat 0.2633 ± 0.005 s^-1, Km((Z)-3-Chloro-phosphoenolpyruvate) 2.5e-05 ± 2e-06 M, kcat/Km((Z)-3-Chloro-phosphoenolpyruvate) 1.05e+04 ± 1000 M^-1 s^-1, rate const. 0.01033 ± 0.0005 s^-1

Reaction: Protein histidine + (Z)-3-Chloro-phosphoenolpyruvate <-> Protein N-phosphohistidine + 3-Chloropyruvate (SABIO-RK)
MetaNetX Reaction: MNXR133255